Activation of calpain signalling leads to Increase, Cell death
Key event relationship 2705, AOP-Wiki
Upstream event: Activation of calpain signalling
Downstream event: Increase, Cell death

Part of:
- Calcium overload in dopaminergic neurons of the substantia nigra leading to parkinsonian motor deficits (AOP 464)